hanpo-GEM: Fatty acid degradation (mitochondrial)
Organism: Ogataea polymorpha
3 reactions and 3 genes.

- trans-tetracos-2-enoyl-CoA + H2O ⇌ (R)-3-hydroxytetracosanoyl-CoA in the mitochondrion. 2-enoyl-CoA hydratase (3-hydroxytetracosanoyl-CoA), encoded by Hanpo2_78081.
- 3-oxotetradecanoyl-CoA + CoA ⇌ lauroyl-CoA + acetyl-CoA in the mitochondrion. acetyl-CoA C-acyltransferase (lauroyl-CoA), encoded by Hanpo2_91650.
- icosanoyl-CoA + FAD ⇌ trans-icos-2-enoyl-CoA + FADH2 in the mitochondrion. acyl-CoA oxidase (icosanoyl-CoA), encoded by Hanpo2_15503.

Genes: Hanpo2_78081, Hanpo2_91650, Hanpo2_15503